# acidic exopolysaccharide biosynthesis protein PssA
KEGG ortholog K25902
Symbol: pssA

Pathways
- Exopolysaccharide biosynthesis (map00543)
